sedoheptulose bisphosphate bypass (MetaCyc pathway; reactions matched in BKMS-react)

-  (EC 2.7.1); 6-phosphofructokinase (EC 2.7.1.11) [Homo sapiens PFKL, PFKM, PFKP; Mus musculus Pfkl, Pfkm, Pfkp; Saccharomyces cerevisiae S288C PFK1, PFK2; Escherichia coli K-12 pfkA, pfkB; Arabidopsis thaliana PFK1, PFK2, PFK3, PFK4, PFK5, PFK6, PFK7; Bacillus subtilis subsp. subtilis str. 168 pfkA]: ATP + sedoheptulose 7-phosphate = ADP + sedoheptulose 1,7-bisphosphate
   note: natural substrates
   ids: KEGG R01843; MetaCyc RXN0-6541; SABIO-RK 41; BRENDA BS459456
- fructose-bisphosphate aldolase (EC 4.1.2.13) [Homo sapiens ALDOA, ALDOB, ALDOC; Mus musculus Aldoa, Aldob, Aldoc; Saccharomyces cerevisiae S288C FBA1; Escherichia coli K-12 fbaB, fbaA; Arabidopsis thaliana FBA4, FBA5, FBA6, FBA7, FBA8, FBA1, FBA2, FBA3; Bacillus subtilis subsp. subtilis str. 168 fbaA]: sedoheptulose 1,7-bisphosphate = glycerone phosphate + D-erythrose 4-phosphate
   note: This is an alternative substrate reaction of E.C. 4.1.2.13.; natural substrates
   ids: KEGG R01829; MetaCyc SEDOBISALDOL-RXN; SABIO-RK 45; BRENDA BS1655
Gene names in square brackets are Swiss-Prot proteins with that EC number.